Curated chemical-gene interactions, Comparative Toxicogenomics Database
Organism: Rattus norvegicus

The compound analog results in increased expression of protein:
- Hmox1, Nfe2l2 (PMID 23298159)

The compound analog results in increased phosphorylation of protein:
- Mapk1, Mapk3 (PMID 23298159)

Interactions in context:
- the compound inhibits the reaction [Doxorubicin results in increased expression of ATG5 mRNA] (PMID 38997059)
- the compound inhibits the reaction [Doxorubicin results in decreased expression of BCL2 mRNA] (PMID 38997059)
- the compound inhibits the reaction [Doxorubicin results in increased expression of CASP3 protein] (PMID 38997059)
- the compound inhibits the reaction [Doxorubicin results in decreased expression of HMOX1 mRNA] (PMID 38997059)
- the compound inhibits the reaction [Doxorubicin results in increased expression of IL6 protein] (PMID 38997059)
- the compound inhibits the reaction [Doxorubicin results in increased expression of KEAP1 mRNA] (PMID 38997059)
- the compound inhibits the reaction [Doxorubicin results in decreased expression of NFE2L2 protein] (PMID 38997059)
- the compound inhibits the reaction [Doxorubicin results in increased expression of NFKB1 mRNA] (PMID 38997059)
- the compound inhibits the reaction [Doxorubicin results in decreased expression of PPARG protein] (PMID 38997059)
- the compound inhibits the reaction [Doxorubicin results in increased expression of TNF protein] (PMID 38997059)

Effects on cell and tissue processes:
- the compound analog inhibits the reaction [Hydrogen Peroxide results in decreased cell population proliferation], in PC12 Cells (PMID 23298159)
- the compound inhibits the reaction [[Doxorubicin results in increased detection of oxidative stress] which results in decreased abundance of Glutathione], in Heart (PMID 38997059)
- the compound inhibits the reaction [[Doxorubicin results in increased detection of oxidative stress] which results in increased abundance of Malondialdehyde], in Heart (PMID 38997059)
- the compound inhibits the reaction [[Doxorubicin results in increased detection of oxidative stress] which results in increased abundance of Nitrites], in Heart (PMID 38997059)
- the compound analog inhibits the reaction [Hydrogen Peroxide results in increased reactive oxygen species metabolic process], in PC12 Cells (PMID 23298159)
- the compound inhibits the reaction [Doxorubicin results in decreased superoxide dismutase activity], in Heart (PMID 38997059)

Compound: puag-haad (MeSH C034912)
